Kinetic measurements of one enzymatic reaction
Rattus norvegicus: alkenylglycerophosphoethanolamine hydrolase (EC 3.3.2.2).
  forward direction; pH 7.2, 37 °C; Km(1-(1-Alkenyl)-sn-glycero-3-phosphocholine) 6.6e-05 M, concentration(1-(1-Alkenyl)-sn-glycero-3-phosphocholine) 0 to 0.00028 M, specific enz. activity 9.5e-07 mol s^-1 g^-1, concentration(unknown compound) 0.16 mg/ml, Vmax 1.383e-10 mol/s
Rattus norvegicus: alkenylglycerophosphoethanolamine hydrolase (EC 3.3.2.2), Tmem86b (B0BNF0). Source: The metabolism of plasmalogen: enzymatic hydrolysis of the vinyl ether (PMID 13783189).
  forward direction; tissue liver; rate law Michaelis-Menten; pH 7.1, 37 °C; Km(1-(1-Alkenyl)-sn-glycero-3-phosphocholine) 0.0017 M, Vmax 7.222e-07 mol s^-1 g^-1, concentration(1-(1-Alkenyl)-sn-glycero-3-phosphocholine) 0.000167 to 0.01008 M, concentration(unknown compound) 1.33 mg/ml
Rattus norvegicus: alkenylglycerophosphoethanolamine hydrolase (EC 3.3.2.2), Tmem86b (B0BNF0). Source: Solubilization, purification and characterization of lysoplasmalogen alkenylhydrolase (lysoplasmalogenase) from rat liver microsomes (PMID 2930768).
  forward direction; tissue liver; pH 6.9, 37 °C; Vmax 0.000195 mol s^-1 g^-1, Km(1-(1-Alkenyl)-sn-glycero-3-phosphocholine) 5.5e-06 M, concentration(unknown compound) 0.0005 mg/ml, concentration(1-(1-Alkenyl)-sn-glycero-3-phosphocholine) 0 to 0.0001 M

Reaction: H2O + 1-(1-Alkenyl)-sn-glycero-3-phosphocholine <-> Aldehyde + sn-Glycero-3-phosphocholine (SABIO-RK)
Pathways: Ether lipid metabolism; Glycerophospholipid metabolism
KEGG Reaction: R02745
MetaNetX Reaction: MNXR147783